Candidate Homo sapiens genes, from OCR of the figure and alias matching: APC, ATR, ATM

Caption: Comparison of models for FRAXA and APC-inducible chromosome fragility. (A) In the presence of FdU, a lesion arises in the FMR1 gene in FXS cells that result in activation of ATM and ATR. ATR activation results in the lesion being successfully repaired, but ATM activation can lead to chromosome fragility. In the absence of FdU, a second type of chromosome fragility is seen, one that is normally resolved by ATM. In the absence of ATM, an as yet unidentified DNA damage response pathway is used instead and this leads to the production of a fragile site. (B) A model for APC-inducible fragile sites based on the data of Ozeri-Galai et al. (). In the case of these fragile sites, a lesion of some sort arises in the presence of APC. ATR is primarily responsible for dealing with this lesion, but in the absence of ATR, ATM can substitute for ATR. However, when both ATR and ATM are depleted, an error-prone mechanism is used to deal with the problem resulting in the formation of a fragile site. It is unclear how these three types of fragile site differ at the molecular level. For this reason the responsible lesion is indicated by different colored question marks.
Paper: The role of DNA damage response pathways in chromosome fragility in Fragile X syndrome. Daman Kumari, et al. Nucleic Acids Res. 2009 Jul;37(13):4385-4392. PMC2715245, F7
Pathway figure: Comparison of models for FRAXA and APC-inducible chromosome fragility
